Type: protein
Organism: Homo sapiens

Targets:
[this protein] up-regulates the activity of AKT1 by phosphorylation at Ser473. PMID 19951971
[this protein] up-regulates the activity of PARL by phosphorylation. PMID 28178523
[this protein] down-regulates PDHA1 by phosphorylation at Ser300, Ser293, Ser232. PMID 7782287, PMID 17474719
[this protein] down-regulates the activity of PDHA1 by phosphorylation at Ser293, Ser232. PMID 11485553
[this protein] down-regulates PDHA2 by phosphorylation at Ser291. PMID 16436377

Regulator: PDK2
Identifier: Q15119
Protein name: [Pyruvate dehydrogenase (acetyl-transferring)] kinase isozyme 2, mitochondrial